Schematic model of signaling events to MEKs and Erks induced by threshold concentrations of Epo
PI3 kinase is important for Ras, MEK and Erk activation of Epo-stimulated human erythroid progenitors. Enrico K Schmidt, et al. BMC Biol. 2004;2:7-7. PMC419721, Figure 7

Schematic model of signaling events to MEKs and Erks induced by threshold concentrations of Epo. This basic Epo signal can be amplified or modulated by various other signaling pathways (not shown here) which become activated upon higher Epo concentrations and/or other factors and will often depend on SH2 domain interactions with the phosphorylated tyrosines in the cytoplasmic EpoR tail. PKCs could function as signal transducers for PI3Kγ, but it is also possible that PKCs are activated in a parallel pathway to PI3Kγ and that these two pathways converge to activate MEKs. B-Raf kinase does not significantly promote MAPK activation at low Epo concentrations, but since it is readily activated, it could play a role in signaling events induced by higher Epo concentrations.

Possible Homo sapiens genes, matched automatically to the figure's text: EPO, EPOR, GSK3A, GSK3B
